RHEA:86643: octan-1-ol + eicosanoyl-CoA = octyl icosanoate + CoA

Left side:
- octan-1-ol: CHEBI:16188; formula C8H18O, charge 0; SMILES CCCCCCCCO
- eicosanoyl-CoA [icosanoyl-CoA(4−)]: CHEBI:57380; formula C41H70N7O17P3S, charge -4; SMILES CCCCCCCCCCCCCCCCCCCC(=O)SCCNC(=O)CCNC(=O)[C@H](O)C(C)(C)COP(=O)([O-])OP(=O)([O-])OC[C@H]1O[C@@H](n2cnc3c(N)ncnc32)[C@H](O)[C@@H]1OP(=O)([O-])[O-]
Right side:
- octyl icosanoate: CHEBI:747030; formula C28H56O2, charge 0
- CoA [coenzyme A(4−)]: CHEBI:57287; formula C21H32N7O16P3S, charge -4; SMILES CC(C)(COP(=O)([O-])OP(=O)([O-])OC[C@H]1O[C@@H](n2cnc3c(N)ncnc32)[C@H](O)[C@@H]1OP(=O)([O-])[O-])[C@@H](O)C(=O)NCCC(=O)NCCS
Status: approved, chemically balanced.
Specific form of: a medium-chain primary fatty alcohol + a fatty acyl-CoA = a medium-chain alcohol wax ester + CoA (RHEA:85935)

Literature: PMID:17323080
